Organism: Homo sapiens

## Subunits
Separin (ESPL1, UniProt Q14674), EC 3.4.22.49. Caspase-like protease, which plays a central role in the chromosome segregation by cleaving the SCC1/RAD21 subunit of the cohesin complex at the onset of anaphase. During most of the cell cycle, it is inactivated by different mechanisms.
Securin (PTTG1, UniProt O95997). Regulatory protein, which plays a central role in chromosome stability, in the p53/TP53 pathway, and DNA repair. Probably acts by blocking the action of key proteins. During the mitosis, it blocks Separase/ESPL1 function, preventing the proteolysis of the cohesin complex and the subsequent segregation of the chromosomes. At the onset of anaphase, it is ubiquitinated, conducting to its destruction and to the liberation of ESPL1. Its function is however not limited to a blocking activity, since it is required to activate ESPL1. Negatively regulates the transcriptional activity and related apoptosis activity of TP53. The negative regulation of TP53 may explain the strong transforming capability of the protein when it is overexpressed. May also play a role in DNA repair via its interaction with Ku, possibly by connecting DNA damage-response pathways with sister chromatid separation.

Enzyme or complex: Securin-separase complex